A compound

## Properties
- Formula: C6H13O9P
- Exact mass: 260.0297
- Mol weight: 260.14

## Reactions
- this compound + H2O <=> myo-Inositol + Orthophosphate (R01187, EC 3.1.3.25)
- D-myo-Inositol 3,4-bisphosphate + H2O <=> this compound + Orthophosphate (R04372, EC 3.1.3.66)
- ATP + myo-Inositol <=> ADP + this compound (R07279, EC 2.7.1.64)
- D-Glucose 6-phosphate <=> this compound (R07324, EC 5.5.1.4)
- UDP-N-acetyl-alpha-D-glucosamine + this compound <=> 1-O-(2-Acetamido-2-deoxy-alpha-D-glucopyranosyl)-1D-myo-inositol 3-phosphate + UDP (R09634, EC 2.4.1.250)
- CTP + this compound <=> Diphosphate + CDP-1L-myo-inositol (R09669, EC 2.7.7.74)
- CDP-1L-myo-inositol + this compound <=> CMP + Bis(1L-myo-inositol)-3,1'-phosphate 1-phosphate (R09670, EC 2.7.8.34)
- CDP-2,3-bis-(O-phytanyl)-sn-glycerol + this compound <=> CMP + 1-Archaetidyl-1D-myo-inositol 3-phosphate (R10464, EC 2.7.8.39)
- this compound + CDP-diacylglycerol <=> 1-Phosphatidyl-1D-myo-inositol 3-phosphate + CMP (R13328, EC 2.7.8.-)

## Pathways
- Streptomycin biosynthesis (map00521)
- Inositol phosphate metabolism (map00562)
- Metabolic pathways (map01100)
- Biosynthesis of secondary metabolites (map01110)
- Phosphatidylinositol signaling system (map04070)

## Modules
- Inositol phosphate metabolism, Ins(1,3,4,5)P4 => Ins(1,3,4)P3 => myo-inositol (M00131)

Name of this compound: 1D-myo-Inositol 3-phosphate
KEGG compound C04006
Also called: D-myo-Inositol 3-phosphate; myo-Inositol 3-phosphate; Inositol 3-phosphate; 1D-myo-Inositol 3-monophosphate; D-myo-Inositol 3-monophosphate; myo-Inositol 3-monophosphate; Inositol 3-monophosphate; 1L-myo-Inositol 1-phosphate; L-myo-Inositol 1-phosphate

## Cross-references
- PubChem: 6716
- ChEBI: 18169
- PDB-CCD: LIP[PDBj]
- J-GLOBAL: J373.685G
